4-oxy-6-(4-oxybezoyloxy)dauc-8,9-en
Danio rerio, Comparative Toxicogenomics Database, MeSH C111068

4-oxy-6-(4-oxybezoyloxy)dauc-8,9-en results in increased activity of protein:
- esr1, esr2a (PMID 25106122)
